# geranyl-diphosphate diphosphate-lyase [cyclizing, (-)-sabinene-forming]
KEGG reaction R09965

Equation:
Geranyl diphosphate <=> (-)-Sabinene + Diphosphate

Compounds:
* Diphosphate (C00013, H4P2O7)
* Geranyl diphosphate (C00341, C10H20O7P2)
* (-)-Sabinene (C20242, C10H16)

Substrate-product pairs:
* Geranyl diphosphate / (-)-Sabinene (RC02763)

Enzymes:
* (-)-sabinene synthase (EC 4.2.3.109)

Cross-references:
* RHEA: 25511
